One subsystem of iSynCJ816, a genome-scale metabolic model of Synechocystis sp. PCC 6803: 2 reactions and 1 gene.
The model file names no subsystems; reactions are grouped by the subsystem or pathway that their identifiers have in BiGG, VMH, KEGG or MetaCyc, so a group may be only a fragment of its pathway.

- Squalene C30H50 => Diploptene in the cytosol. Squalene mutase (cyclizing) (EC 5.4.99.17), encoded by shc [SGL_RS09110]. Rhea 17639, 17637; KEGG R07322; MetaNetX MNXR104526.
- H2O + Squalene C30H50 => Diplopterol in the cytosol. Squalene mutase (cyclizing) (EC 4.2.1.129), encoded by shc [SGL_RS09110]. Rhea 16563, 16564; KEGG R07323; MetaNetX MNXR104527.

Subsystem: Steroid biosynthesis